Type: complex
Organism: Homo sapiens

Curated causal relations that act on it:
- Oxytocin (Oxytocin-neurophysin 1 proprotein) up-regulates [this complex] (indirect).
  Evidence (PMID 33536967; Homo sapiens): OT inhibits corticotropin-releasing factor (CRF) mRNA expression at the hypothalamus, resulting in antistress and anti-anxiety effects  It has been demonstrated that the inhibitory effect of OT on CRF mRNA expression is not a direct one on CRF neurons. GABAergic neurons are present in the surroundings of the PVN (peri-PVN). These GABA-projecting neurons into the PVN inhibits CRF expression via GABAA receptors
- DGC (complex: DTNB, DMD, LAMA2, NOS1, CAV3, SGCG, SNTA1, SNTB2, SNTB1, DAG1, SGCB, SGCA, SGCD, SNTG1, SNTG2, DTNA) up-regulates the quantity of [this complex] by binding.
  Evidence (PMID 22626542; Homo sapiens, neuron, glial cell): In brain, the DGC is involved in the organisation of GABA(A) receptors (GABA(A)Rs) and aquaporin-4 (AQP4)-containing protein complexes in neurons and glia, respectively. DGC-like complexes function in the postsynaptic clustering and stabilisation of GABAARs in a subset of inhibitory GABAergic synapses.
- diazepam (chemical) up-regulates the activity of [this complex] by chemical activation.
  Evidence (PMID 18790874; Homo sapiens, central nervous system; brain): The traditional BZ site agonists (GABA-enhancing CNS depressants such as diazepam) are active on the GABAA-Rs containing a gamma2 subunit (Pritchett et al., 1989), a beta subunit, and one of the alpha subunits, alpha1, 2, 3, or 5.
- gamma-aminobutyric acid (small molecule) up-regulates the activity of [this complex] by chemical activation.
  Evidence (PMID 18790874; Homo sapiens; brain): Gamma-Aminobutyric acid (GABA1), the major inhibitory neurotransmitter in the brain, exerts its action via ionotropic GABAA and metabotropic GABAB receptors. GABAA receptors (GABAA-Rs) are the major inhibitory receptors in the central nervous system (CNS).
- hydrogencarbonate (small molecule) up-regulates the activity of [this complex] by chemical activation.
  Evidence (PMID 26136660; Homo sapiens, neuron): The raise in the intracellular bicarbonate concentration may augment the depolarizing efflux of bicarbonate upon activation of GABAA receptors; however, both transporters also extrude chloride and thereby increase the gradient for a hyperpolarizing chloride current.
- GABRA2 (Gamma-aminobutyric acid receptor subunit alpha-2) is a component of [this complex].
  Evidence (PMID 18790874; Homo sapiens, central nervous system; brain, See table 3 for identified complexes): The assembly of GABAA-R as heteropentamers produces complex subtype heterogeneity in structure, which is the major determinant of their pharmacological profile. Evidence is greatly in favor of a pentameric receptor and most GABAA-R subtypes are formed from two copies of a single alpha, two copies of a single beta, and one copy of another subunit, such as gamma, delta, or epsilon.
- GABRB1 (Gamma-aminobutyric acid receptor subunit beta-1) is a component of [this complex].
  Evidence (PMID 18790874; Homo sapiens, central nervous system; brain, See table 3 for identified complexes): The assembly of GABAA-R as heteropentamers produces complex subtype heterogeneity in structure, which is the major determinant of their pharmacological profile. Evidence is greatly in favor of a pentameric receptor and most GABAA-R subtypes are formed from two copies of a single alpha, two copies of a single beta, and one copy of another subunit, such as gamma, delta, or epsilon.
- GABRG2 (Gamma-aminobutyric acid receptor subunit gamma-2) is a component of [this complex].
  Evidence (PMID 18790874; Homo sapiens, central nervous system; brain, See table 3 for identified complexes): The assembly of GABAA-R as heteropentamers produces complex subtype heterogeneity in structure, which is the major determinant of their pharmacological profile. Evidence is greatly in favor of a pentameric receptor and most GABAA-R subtypes are formed from two copies of a single alpha, two copies of a single beta, and one copy of another subunit, such as gamma, delta, or epsilon.

Regulated entity: GABA-A (a2-b1-g2) receptor
Identifier: SIGNOR-C331
Members: GABRB1, GABRG2, GABRA2